# hsa-miR-4459

Organism: Mus musculus
Source: miRTarBase
Content: experimentally tested microRNA to target interactions; genes are those of the organism named

Weak evidence from HITS-CLIP聽, PMID 24038734 (10):
- Acbd7 (acyl-Coenzyme A binding domain containing 7)
- Cd99 (CD99 antigen)
- Gnl3l (guanine nucleotide binding protein nucleolar 3 like)
- Kras (Kras proto-oncogene, GTPase)
- Lhx4 (LIM homeobox protein 4)
- Mill2 (MHC I like leukocyte 2)
- Serping1 (serine (or cysteine) peptidase inhibitor, clade G, member 1)
- Socs6 (suppressor of cytokine signaling 6)
- Srsf1 (serine and arginine-rich splicing factor 1)
- Vsig2 (V-set and immunoglobulin domain containing 2)
